Kinetic measurements of one enzymatic reaction
Mus musculus: enzyme, Socs1 (O35716). Source: Control mechanism of JAK/STAT signal transduction pathway (PMID 12527385).
  - forward direction; tissue liver; unimolecular rate constant 0.01 s^-1
  - reverse direction; tissue liver; unimolecular rate constant 0.0005 s^-1

Reaction: pool <-> SOCS1 (SABIO-RK)